# conserved hypothetical protein (PA1089)

Organism: Pseudomonas aeruginosa PAO1
Location: Cytoplasmic
General function: L-serine biosynthetic process, metabolic process
Specific function: phosphatase activity, phosphoserine phosphatase activity

## Gene Ontology
Function: phosphatase activity; phosphoserine phosphatase activity
Process: L-serine biosynthetic process; metabolic process